Major sources of oxidative stress in Parkinson’s disease and the corresponding antioxidant defense mechanism in dopaminergic neurons
Enhancement of Biological Properties of Blackcurrants by Lactic Acid Fermentation and Incorporation into Yogurt: A Review. Rebecca Kowalski, et al. Antioxidants (Basel). 2020 Dec;9(12):1194. PMC7759768, F3

Major sources of oxidative stress in Parkinson’s disease and the corresponding antioxidant defense mechanism in dopaminergic neurons. (A) In a pathological state, reactive oxygen species (ROS) act through a series of mechanisms resulting in cell damage and lipid peroxidation, which causes Parkinson’s disease. When anthocyanins are involved, they block ROS. (B) In a physiological state, there is an absence of ROS, which promotes cell growth without lipid peroxidation and a healthy cell is seen. The arrows represent an uninterrupted pathway. The T represents a blocked pathway. Abbreviations: UPS, ubiquitin proteasome system; α-syn, α-synuclein; AMPA, α-amino-3-hydroxy-5-methyl-4-isoxazolepropionate; NMDA, N-methyl-d-aspartate; DR1 and DR2 (dopamine receptor 1 and 2); DA, dopamine, DJ-1, Protein deglycase []. Licensee MDPI, Basel, Switzerland. This article is an open access article distributed under the terms and conditions of the Creative Commons Attribution (CC BY) license (http://creativecommons.org/licenses/by/4.0/).

Text mining of the figure suggests these Homo sapiens genes: TH, SAMD9L, GFAP, CA1, DR1, BAD, BAX, CASP3, CASP9
